Reaction: Tetracosanoate n C240 [side 1] = Tetracosanoate n C240 [side 2]
Mass and charge balanced. Transport between compartments.
Compounds:
- Tetracosanoate n C240 (MNXM114383; biggM:ttc)

The same reaction in each source database:
- BiGG: Tetracosanoate  n C240  C24H47O2 [peroxisome] = Tetracosanoate  n C240  C24H47O2 [cytosol]

Names: Fatty acid peroxisomal transport

Source identifiers: BiGG FA240tp
MetaNetX MNXR99121
